CPD0-1551 (cpd26209) in ModelSEED biochemistry

formula C3H6O3, charge 0, mass 90.0; SMILES O=C(CO)CO; InChIKey RXKJFZQQPQGTFL-UHFFFAOYSA-N

Synonyms: DL-glyceraldehyde

MetaCyc CPD0-1551

Formed in:
- CPD0-1551 [outside] <=> CPD0-1551 [inside] (rxn42284)
Consumed in:
- H+ + CPD0-1551 + NADH-P-OR-NOP <=> Glycerol + NAD-P-OR-NOP (rxn22067, EC 1.1.1.-)